# Acivicin (USAN/INN)
KEGG drug D02755

[Properties]
* Formula: C5H7ClN2O3
* Exact mass: 178.0145
* Mol weight: 178.57

[Efficacy]
* Antineoplastic, Antimetabolite

[Targets]
* GGT

[Pathways of the targets]
* Taurine and hypotaurine metabolism (hsa00430)
* Glutathione metabolism (hsa00480)
* Arachidonic acid metabolism (hsa00590)

[Classification]
* Target-based classification of drugs > Enzymes > Transferases (EC2) > gamma-Glutamyltransferase > GGT

[Cross-references]
* CAS: 42228-92-2
* PubChem: 17396913
* ChEBI: 74545
* PDB-CCD: AVN[PDBj]
* LigandBox: D02755
* NIKKAJI: J16.742H
